Malate-Aspartate Shuttle (SMP0000129, PW000030)

Organism: Homo sapiens
Category: Metabolite Pathway / Metabolic

Description:
The malate-aspartate shuttle system, also called the malate shuttle, is an essential system used by mitochondria, that allows electrons to move across the impermeable membrane between the cytosol and the mitochondrial matrix. The electrons are created during glycolysis, and are needed for oxidative phosphorylation. The malate-aspartate shuttle is needed as the inner membrane is not permeable to NADH or NAD+, but is permeable to the ions that attach to malate. When the malate gets inside the membrane,the energy inside of malate is taken out by creating NADH from NAD+, which regenerates oxaloacetate. NADH can then transfer electrons to the electron transport chain.

Proteins:
Aspartate aminotransferase, mitochondrial (GOT2, P00505); Mitochondrial 2-oxoglutarate/malate carrier protein (SLC25A11, Q02978); Calcium-binding mitochondrial carrier protein Aralar1 (SLC25A12, O75746); Malate dehydrogenase, mitochondrial (MDH2, P40926)

Metabolites:
Hydrogen Ion; L-Aspartic acid; L-Glutamic acid; Malic acid; NAD; NADH; Oxalacetic acid; Oxoglutaric acid

Reactions:
1. Transport: Malic acid [Cytosol] => Malic acid [Mitochondrial Intermembrane Space]
2. Transport: Malic acid [Mitochondrial Matrix] + Oxoglutaric acid [Mitochondrial Intermembrane Space] => Malic acid [Mitochondrial Intermembrane Space] + Oxoglutaric acid [Mitochondrial Matrix]; transporter: Mitochondrial 2-oxoglutarate/malate carrier protein (SLC25A11)
3. Malic acid [Mitochondrial Matrix] + NAD [Cytosol] <=> Oxalacetic acid [Mitochondrial Matrix] + NADH [Cytosol] + Hydrogen Ion [Cytosol]; enzyme: Malate dehydrogenase, mitochondrial (MDH2) in Mitochondrial Matrix; EC 1.1.1.37
4. Transport: Oxalacetic acid [Mitochondrial Intermembrane Space] => Oxalacetic acid [Cytosol]
5. L-Aspartic acid [Mitochondrial Intermembrane Space] + Oxoglutaric acid [Mitochondrial Intermembrane Space] <=> Oxalacetic acid [Mitochondrial Matrix] + L-Glutamic acid [Mitochondrial Intermembrane Space]; enzyme: Aspartate aminotransferase, mitochondrial (GOT2) in Mitochondrial Matrix
6. Transport: L-Aspartic acid [Mitochondrial Matrix] + L-Glutamic acid [Mitochondrial Intermembrane Space] => L-Aspartic acid [Mitochondrial Intermembrane Space] + L-Glutamic acid [Mitochondrial Matrix]; transporter: Calcium-binding mitochondrial carrier protein Aralar1 (SLC25A12)

Linked pathways:
Glycolysis (SMP0000040) via NADH; Mitochondrial Electron Transport Chain (SMP0000355) via NADH

References:
PMID 18603266, PMID 3207426, PMID 14702039, PMID 15616553, PMID 9722566, PMID 11566871, PMID 27989324